Ccdc39 Mmus - PMID:29317443 - KRC
Organism: Mus musculus
Type: Gene Ontology causal activity model
Note: Cellular Component annotations previously entered via MGI EI due to inability of Noctua to handle individual CC annotations at the time.

Activities:
1. activity of Ccdc39 [loss-of-function mutant phenotype: PMID 29317443]
   is causally upstream of or within step 2 (brain development) [loss-of-function mutant phenotype: PMID 29317443]

2. brain development
   occurs in: brain [PMID 29317443]

3. activity of Ccdc39 [loss-of-function mutant phenotype: PMID 29317443]
   is causally upstream of or within establishment of left/right asymmetry [loss-of-function mutant phenotype: PMID 29317443]

4. activity of Ccdc39 [loss-of-function mutant phenotype: PMID 29317443]
   is causally upstream of or within cerebrospinal fluid circulation [loss-of-function mutant phenotype: PMID 29317443]

5. activity of Ccdc39 [loss-of-function mutant phenotype: PMID 29317443]
   is causally upstream of or within step 6 (protein localization to cilium) [loss-of-function mutant phenotype: PMID 29317443]

6. protein localization to cilium
   occurs in: ependymal cell [PMID 29317443]; brain [PMID 29317443]
   output: Dnali1 [PMID 29317443]; Drc4 [PMID 29317443]

7. activity of Ccdc39 [loss-of-function mutant phenotype: PMID 29317443]
   is causally upstream of or within step 8 (protein localization to cilium) [loss-of-function mutant phenotype: PMID 29317443]

8. protein localization to cilium
   occurs in: respiratory tract epithelial cell [PMID 29317443]
   output: Dnali1 [PMID 29317443]; Drc4 [PMID 29317443]

9. activity of Ccdc39 [loss-of-function mutant phenotype: PMID 29317443]
   is causally upstream of or within step 10 (inner dynein arm assembly) [loss-of-function mutant phenotype: PMID 29317443]

10. inner dynein arm assembly
   occurs in: ependymal cell [PMID 29317443]; brain ventricle [PMID 29317443]

11. activity of Ccdc39 [loss-of-function mutant phenotype: PMID 29317443]
   is causally upstream of or within step 12 (epithelial cilium movement involved in extracellular fluid movement) [loss-of-function mutant phenotype: PMID 29317443]

12. epithelial cilium movement involved in extracellular fluid movement
   occurs in: ependymal cell [PMID 29317443]; brain ventricle [PMID 29317443]
Other statements:
- Ccdc39
- brain
- brain development
- cerebrospinal fluid circulation
- molecular_function

Gene products: Ccdc39, Dnali1, Drc4